Reaction: S-Adenosyl-L-methionine + Pentacarboxyporphyrinogen III <-> S-Adenosyl-L-homocysteine + Methylated pentacarboxyporphyrinogen III (SABIO-RK)

Pseudomonas denitrificans: uroporphyrinogen-III C-methyltransferase (EC 2.1.1.107). Source: Purification and characterization of S-adenosyl-L-methionine: uroporphyrinogen III methyltransferase from Pseudomonas denitrificans (PMID 2546914).
  - Pentacarboxyporphyrinogen III + S-Adenosyl-L-methionine => S-Adenosyl-L-homocysteine + Methylated pentacarboxyporphyrinogen III; rate law Michaelis-Menten; recombinant; 30 °C; concentration(S-Adenosyl-L-methionine) 5e-05 M, concentration(Pentacarboxyporphyrinogen III) 5e-07 to 5e-05 M, Vmax 4.167e-09 mol s^-1 g^-1, Km(Pentacarboxyporphyrinogen III) 3.4e-06 M